Organisms with evidence: Mycobacterium tuberculosis variant bovis, Mycobacterium marinum, Mycobacterium tuberculosis H37Rv
Source: MetaCyc
The source copy stores no step order; order and directions below are inferred from shared metabolites.

Reactions in order:
1. a long-chain fatty acid + ATP + H+ => a long-chain fatty-acyl adenylate ester + diphosphate
   enzyme: long-chain fatty acid adenylyltransferase FadD28 [Mycobacterium bovis], encoded by fadD28 (BQ2027_MB2966)
2. a long-chain fatty-acyl adenylate ester + a holo-[mycocerosic acid synthase] => a long-chain fatty acyl-[mycocerosic acid synthase] + AMP + H+
   enzyme: long-chain fatty acid adenylyltransferase FadD28 [Mycobacterium bovis], encoded by fadD28 (BQ2027_MB2966)
   follows step 4
3. a long-chain fatty acyl-[mycocerosic acid synthase] + (S)-methylmalonyl-CoA + 2 NADPH + 3 H+ => a mycocerosyl-[mycocerosic acid synthase] + coenzyme A + CO2 + 2 NADP+ + H2O (EC 2.3.1.111)
   enzyme: mycocerosate synthase [Mycobacterium bovis], encoded by mas (BQ2027_MB2965C)
4. a phthiocerol + 2 mycocerosyl-[mycocerosic acid synthase] => a dimycocerosyl phthiocerol + 2 holo-[mycocerosic acid synthase] (EC 2.3.1.282)
   enzyme: phthiocerol dimycocerosyl transferase [Mycobacterium marinum], encoded by papA5 (B2HIM3)
   enzyme: phthiocerol dimycocerosyl transferase [Mycobacterium tuberculosis], encoded by papA5 (Rv2939)

Genes (3): fadD28, mas, papA5

Pathway name: dimycocerosyl phthiocerol biosynthesis

Identifier: PWY-7744
Synonyms: DIM biosynthesis; PDIM biosynthesis
Pathway class: Fatty Acid and Lipid Biosynthesis
Expected taxonomic range: Nocardiaceae; Mycobacteriaceae
